Organism: Homo sapiens

Complexes listed under this subunit:
1. KPNA2, [this subunit] x2 [PDB; PDB:4wv6]

Subunit: TAF8